Organism: Homo sapiens

Ligands in cell-cell communication lists:
1. Nitric oxide: listed by MetaLinksDB; metabolite activation

Receptor: KCNK17
Protein name: Potassium channel subfamily K member 17